UDP-N-acetyl-D-galactosamine + G13198 <=> UDP + G13199
KEGG reaction R12820

[Equation]
UDP-N-acetyl-D-galactosamine + G13198 <=> UDP + G13199

[Pathways]
- Teichoic acid biosynthesis (map00552)

[Enzymes]
- (EC 2.4.1.-)

[Orthologs]
- teichoic acid N-acetylgalactosaminyltransferase (K25653)
